Diagram of putative therapeutic target in the Notch pathway
Notch Signaling Proteins: Legitimate Targets for Cancer Therapy. Zhiwei Wang, et al. Curr Protein Pept Sci. ;11(6):398-408. PMC3094802, F3

Diagram of putative therapeutic target in the Notch pathway. Notch signaling could be inhibited theoretically at many different levels. It is possible to (1) interfere with Notch-ligand interactions, (2) inhibit receptor activation, (3) promote Notch ubiquitination and degradation, (4) inhibit its translocation to the nuclear compartment and (5) inhibit NICD nuclear complex formation.

Possible Homo sapiens genes, matched automatically to the figure's text: EP300, CSHL1, NOTCH2, NOTCH3, NOTCH1, NOTCH4
